Organism: Homo sapiens
Source: UniProt family, subfamily

Members (6):
- ATP12A, ATP1A1, ATP1A2, ATP1A3, ATP1A4, ATP4A

Category: Type IIC